Tetrahydrofolate interconversion in Clostridium botulinum (strain Langeland / NCTC 10281 / Type F)

Class: One-carbon metabolism

Member: Formate--tetrahydrofolate ligase, gene fhs (CLI_3732), UniProt A7GJB8, EC 6.3.4.3
  (6S)-5,6,7,8-tetrahydrofolate + formate + ATP = (6R)-10-formyltetrahydrofolate + ADP + phosphate [RHEA:20221]
  Evidence for the pathway: by sequence model
Member: Bifunctional protein FolD, gene folD (CLI_1254), UniProt A7GCL0, EC 1.5.1.5, 3.5.4.9
  (6R)-5,10-methylene-5,6,7,8-tetrahydrofolate + NADP(+) = (6R)-5,10-methenyltetrahydrofolate + NADPH [RHEA:22812]
  (6R)-5,10-methenyltetrahydrofolate + H2O = (6R)-10-formyltetrahydrofolate + H(+) [RHEA:23700]
  Function: Catalyzes the oxidation of 5,10-methylenetetrahydrofolate to 5,10-methenyltetrahydrofolate and then the hydrolysis of 5,10-methenyltetrahydrofolate to 10-formyltetrahydrofolate.
  Evidence for the pathway: by sequence model
Member: Serine hydroxymethyltransferase, gene glyA (CLI_2658), UniProt A7GGI2, EC 2.1.2.1
  (6R)-5,10-methylene-5,6,7,8-tetrahydrofolate + glycine + H2O = (6S)-5,6,7,8-tetrahydrofolate + L-serine [RHEA:15481]
  Cofactors: pyridoxal 5'-phosphate
  Location: Cytoplasm
  Evidence for the pathway: by sequence model
